MNXR199553: glucoside 3-dehydrogenase (cytochrome c)

Reaction: D-maltose (MNXM1106000) + 2 an oxidized c-type cytochrome (MNXM230) = 3'-dehydromaltose (MNXM1364648) + 2 H(+) (MNXM1) + 2 a reduced c-type cytochrome (MNXM731959)
Mass and charge balanced.
Compounds:
- D-maltose (MNXM1106000; chebi:17306), C12H22O11, charge 0, SMILES OC[C@H]1O[C@H](O[C@H]2[C@H](O)[C@@H](O)C(O)O[C@@H]2CO)[C@H](O)[C@@H](O)[C@@H]1O
- an oxidized c-type cytochrome (MNXM230; metacycM:Cytochromes-C-Oxidized), C34H32FeN4O4S2*2, charge -1, SMILES [*]SC(C)C1=C(C)C2=CC3=C(C(C)S[*])C(C)=C4C=C5C(C)=C(CCC(=O)[O-])C6=[N+]5[Fe-]5(N7C(=CC1=[N+]25)C(C)=C(CCC(=O)[O-])C7=C6)N43
- 3'-dehydromaltose (MNXM1364648; chebi:229548), C12H20O11, charge 0, SMILES O=C1[C@@H](O)[C@@H](O[C@H]2[C@H](O)[C@@H](O)C(O)O[C@@H]2CO)O[C@H](CO)[C@H]1O
- H(+) (MNXM1; mnx:PROTON), H, charge 1, SMILES [H+]
- a reduced c-type cytochrome (MNXM731959; metacycM:Cytochromes-C-Reduced), C34H32FeN4O4S2*2, charge -2, SMILES [*]SC(C)C1=C(C)C2=CC3=C(C(C)S[*])C(C)=C4C=C5C(C)=C(CCC(=O)[O-])C6=[N+]5[Fe-2]5(N7C(=CC1=[N+]25)C(C)=C(CCC(=O)[O-])C7=C6)N43
EC numbers: 1.1.2.11 (glucoside 3-dehydrogenase (cytochrome c))

The same reaction in each source database:
- MetaCyc RXN-22803: maltose + 2 an oxidized c-type cytochrome => 3'-dehydromaltose + 2 a reduced c-type cytochrome + 2 H+
